Pro- and antiapoptotic signaling from flagellin/TLR5
Flagellin/TLR5 responses in epithelia reveal intertwined activation of inflammatory and apoptotic pathways. Hui Zeng, et al. Am J Physiol Gastrointest Liver Physiol. ;290(1):G96-G108. PMC5330286, F8

Model of pro- and antiapoptotic signaling from flagellin/TLR5. Flagellin activates the proinflammatory NF-κB pathway in parallel with caspase cascades. Usually, transcriptional activation of antiapoptotic effectors arrests caspase activation, and reversible inflammation occurs. If proinflammatory pathways are blocked, caspase activation can proceed to irreversible cell death.

Text mining of the figure suggests these Homo sapiens genes: CASP9, CASP6, CASP5, TLR5, CASP1, CASP4, CASP2, NFKB1, CASP3, CASP10, CASP7, CASP8, CASP12, CASP14
